Protein: MC1R (melanocortin 1 receptor)
Organism: Homo sapiens
Source: PhosphoSitePlus regulatory sites
Protein type: GPCR, family 1; Membrane protein, integral; Membrane protein, multi-pass; Receptor, GPCR
UniProt: Q01726

Modified sites with a known effect (3):
- T157 phosphorylation: LRYHSIVtLPRARRA | domain 7tm_1 | process: exocytosis, altered | note: rescues the retention phenotype of R160W and R162P | PMID 19452503
- T308 phosphorylation: HSQELRRtLKEVLTC | function: receptor internalization, altered | note: T308 and S316 phosphorylation regulate MC1R internalization and desensitization. | PMID 17130136
- S316 phosphorylation: LKEVLTCsW______ | function: receptor internalization, altered | note: T308 and S316 phosphorylation regulate MC1R internalization and desensitization. | PMID 17130136
